MK-886
Sus scrofa, Comparative Toxicogenomics Database, MeSH C060893

Interactions in context:
- MK-886 inhibits the reaction [aristolochic acid I results in increased expression of ALOX5AP protein] (PMID 21658425)
- MK-886 inhibits the reaction [aristolochic acid I results in increased cleavage of and results in increased activity of CASP3 protein] (PMID 21658425)
